# LY9
Organism: Homo sapiens
Identifier: Q9HBG7
Protein name: T-lymphocyte surface antigen Ly-9

Regulation collected from pathway and interaction resources:
- LY9 (T-lymphocyte surface antigen Ly-9) acts on LY9 [HPRD, ICELLNET, connectomeDB2020; PMID 11389028, 12621057, 16365421, 15905546]
- TNFRSF17 (Tumor necrosis factor receptor superfamily member 17) acts on LY9 [Cellinker; PMID 32589946]
- Signalling regulators without a cited paper, each activates LY9: CD40LG [Wang]
- FOXP3 (Forkhead box protein P3) regulates transcription of LY9 [HTRIdb; PMID 20554955]
- STAT6 (Signal transducer and activator of transcription 6) regulates transcription of LY9 [PAZAR; PMID 21828071]
- Binding partners, no direction known: AP2M1 [HPRD, SPIKE; PMID 12621057, 16713569]; SH2D1A [HINT, HPRD, InnateDB, Lit-BM-17; PMID 11389028, 19150402, 26221972, 11477068]

Intercellular roles and location: adhesion, cell adhesion, cell surface, cell surface ligand, extracellular, intracellular, ligand, plasma membrane, plasma membrane transmembrane, receptor, transmembrane
NetPath pathways: T Cell Receptor (TCR)